SAH_riboswitch - Xanthomonadales
Xanthomonadales, RegPrecise 3

Biological process: Methionine metabolism
Effector: S-adenosylhomocysteine
Regulator family: RF01057
Regulator type: RNA regulatory element
Genomes: Xanthomonas campestris pv. campestris str. ATCC 33913 (1 genes); Stenotrophomonas maltophilia K279a (1 genes); Xanthomonas axonopodis pv. citri str. 306 (1 genes)

Regulated gene orthologs, most conserved first:
- ahcY (Adenosylhomocysteinase (EC 3.3.1.1)): 3 of 3 genomes (XCC0752, Smlt0775, XAC0804)
